# Familial Nonmedullary Thyroid Cancer
Organism: Homo sapiens
Source: DisGeNet, disease

Members (14):
BEGAIN, BRAF, CCDC6, DIO3, DYNC1H1, NKX2-1, PPP2R5C, RET, SNAI1, SNAI2, WARS1, WDR20, ZEB1, ZEB2